MNXR186970: caspase-7

Reaction: Caspase-7-Substrates + H2O = Peptides-holder + L-asparto group
Not balanced or not checked.
EC numbers: 3.4.22.60 (caspase-7)

The same reaction in each source database:
- ModelSEED rxn46606: H2O + Caspase-7-Substrates = H+ + Peptides-holder + Peptide-with-C-terminal-Aspartate
